Glutathione Disulfide
Tigriopus japonicus, Comparative Toxicogenomics Database, MeSH D019803

Interactions in context:
- GSR protein affects the metabolism of [Glutathione Disulfide co-treated with NADP] (PMID 17079028)
